EC 2.4.1.34: 1,3-beta-glucan synthase (BRENDA) (part 3 of 4)

Ki:
- 0.00017 mM for caspofungin (pH 7.75, 25°C); Cryptococcus neoformans [Maligie 2005]
- 0.00067 mM for caspofungin (pH 7.75, 25°C); Saccharomyces cerevisiae [Maligie 2005]
- 0.0022 mM for caspofungin (pH 7.75, 25°C); Neurospora crassa [Maligie 2005]
- 0.0041 mM for caspofungin (pH 7.75, 25°C); Aspergillus fumigatus [Maligie 2005]
- 0.022 mM for cilofungin (pH 7.75, 25°C); Cryptococcus neoformans [Maligie 2005]

IC50:
- inhibitory potency of antifungal echinocandin drugs on different wild-type and on mutant strains, overview; [Candida] glabrata [Garcia-Effron 2009]
- 0.00003 mM for Caspofungin acetate (IC50: 30nM); Aspergillus fumigatus [Ha 2006]
- 0.00016 mM for (2,6-difluoro-phenyl)-carbamic acid 3-(4-benzothiazol-2-yl-piperazine-1-yl)-propyl ester (The piperazine propanol derivative GS1578 was identified as a potent inhibitor against 1,3-beta-D-glucan synthase, IC50: 0.16 microM.); Candida albicans [Kondoh 2005]

KM:
- kinetics of wild-type and mutant enzymes, overview; [Candida] glabrata [Garcia-Effron 2009]
- optimization of in vitro assay conditions; Cryptococcus neoformans [Maligie 2005]
- 0.1 mM for [(1,3)-beta-D-glucosyl]n (enzyme from wild-type strain 3168); [Candida] glabrata [Garcia-Effron 2009]
- 0.12 mM for [(1,3)-beta-D-glucosyl]n (enzyme from wild-type strain 218); [Candida] glabrata [Garcia-Effron 2009]
- 0.13 mM for [(1,3)-beta-D-glucosyl]n (enzyme from wild-type strain 90030); [Candida] glabrata [Garcia-Effron 2009]
- 0.21 mM for UDP-glucose (pH 7.75); Cryptococcus neoformans [Maligie 2005]
- 0.36 mM for UDPglucose; Arabidopsis thaliana [Him 2001]
- 0.43 mM for UDPglucose; Gossypium hirsutum [Li 1993]
- 0.45 mM for UDPglucose (H125A); Staphylococcus aureus [Mulichak 2001]
- 0.6 mM for UDPglucose; Euglena gracilis [Marechal 1964]
- 0.63 mM for UDPglucose (1,3-beta-glucan synthase 2); Saprolegnia monoica [Billon-Grand 1997]
- 0.67 mM for UDPglucose; Wickerhamomyces anomalus, Arachis hypogaea [Cabib 1987, Kamat 1992]
- 0.8 mM for UDPglucose; Schizophyllum commune [Cabib 1987]
- 0.86 mM for UDPglucose; Papiliotrema laurentii [Cabib 1987]
- 1.1 mM for UDPglucose; Candida albicans, Neurospora crassa [Frost 1994, Awald 1994]
- 1.1 mM for UDPglucose (mutant D13A); Staphylococcus aureus [Mulichak 2001]
- 1.25 mM for UDPglucose (1,3-beta-glucan synthase 1); Saprolegnia monoica [Billon-Grand 1997]
- 1.3 mM for UDPglucose (wild-type); Staphylococcus aureus [Mulichak 2001]
- 1.8 mM for UDPglucose; Exophiala dermatitidis [Cabib 1987]
- 1.92 mM for UDPglucose; Aspergillus fumigatus [Beauvais 1993]
- 2.9 mM for UDPglucose; Neurospora crassa [Cabib 1987]
- 3.3 mM for UDPglucose (mutant D332A); Staphylococcus aureus [Mulichak 2001]
- 3.8 mM for UDPglucose; Saccharomyces cerevisiae [Cabib 1987]
- 7.1 mM for UDPglucose; Achlya ambisexualis [Cabib 1987]

kcat:
- 0.00217 s-1 for UDPglucose (D332A); Staphylococcus aureus [Mulichak 2001]
- 0.0433 s-1 for UDPglucose (D13A); Staphylococcus aureus [Mulichak 2001]
- 0.55 s-1 for UDPglucose (wild-type); Staphylococcus aureus [Mulichak 2001]
- 0.717 s-1 for UDPglucose (H125A); Staphylococcus aureus [Mulichak 2001]

Specific activity:
- 10 nmol/min/g FW; Nicotiana tabacum [Aidemark 2009]
- 45 nmol/min/g FW; Arabidopsis thaliana [Aidemark 2009]
- 0.00054 µmol/min/mg (isoenzyme DELTAgns1); Saccharomyces cerevisiae [Abe 2001]
- 0.00126 µmol/min/mg; Candida albicans [Wood 1998]
- 0.00292 µmol/min/mg (wild-type); Saccharomyces cerevisiae [Abe 2001]
- 0.0041 µmol/min/mg (with polyoxyethylene ether in the assay but not during cell breakage); Candida albicans [Frost 1994]
- 0.0048 µmol/min/mg; Aspergillus fumigatus [Wood 1998]
- 0.0048 µmol/min/mg (membrane); Aspergillus fumigatus [Beaulieu 1994]
- 0.0096 µmol/min/mg (membrane plus W-1); Aspergillus fumigatus [Beaulieu 1994]
- 0.0109 µmol/min/mg (solubilized); Aspergillus fumigatus [Beaulieu 1994]
- 0.0125 µmol/min/mg (with polyoxyethylene ether in the assay and during cell breakage); Candida albicans [Frost 1994]
- 0.0584 µmol/min/mg (wild-type without GTP); Neurospora crassa [De Lourdes 1995]
- 0.0776 µmol/min/mg (MAN-04 mutant without GTP); Neurospora crassa [De Lourdes 1995]
- 0.0924 µmol/min/mg (wild-type with GTPgammaS); Neurospora crassa [De Lourdes 1995]
- 0.105 µmol/min/mg (MAN-04 with GTPgammaS); Neurospora crassa [De Lourdes 1995]
- 0.11 µmol/min/mg (RCP-3 mutant without GTP); Neurospora crassa [De Lourdes 1995]
- 0.33 µmol/min/mg (RCP-3 mutant with GTPgammaS); Neurospora crassa [De Lourdes 1995]
- 0.85 µmol/min/mg; Aspergillus nidulans [Kelly 1996]
- 14 µmol/min/mg; Neurospora crassa [Awald 1994]
- 1440 µmol/min/mg; Phaseolus vulgaris [McCormack 1997]
- 27.9 µmol/min/mg; Pisum sativum [Dhugga 1994]
- 4 µmol/min/mg; Saccharomyces cerevisiae [Inoue 1995]

Function:
- malfunction (FKS-RNAi transformants are more sensitive to agents that disturb the cell wall or cell membrane and to hyperosmotic stress than the wild type. In comparison with the wild type, aerial hyphae and conidial yield are obviously reduced in FKS-RNAi transformants on potato dextrose agar plates with Congo red, calcofluor white, sodium dodecyl sulfate, KCl, sorbitol or mannitol. The beta-1,3-glucan content significantly decreases in FKS-RNAi transformants); Metarhizium acridum [Yang 2011]
- malfunction (gsl8 mutants disrupt cellular and tissue-level patterning, with presence of clusters of stomata in direct contact and by islands of excessive cell proliferation in the developing epidermis); Arabidopsis thaliana [Chen 2009]
- physiological function (the GSL8 gene encodes a putative callose synthase required for cytokinesis and seedling maturation. GSL8 is required for patterning as well as cytokinesis during Arabidopsis thaliana development); Arabidopsis thaliana [Chen 2009]
- physiological function (the active enzyme in the plasma membrane is reponsible for callose synthesis); Nicotiana alata [Brownfield 2008]
- physiological function (the enzyme is important in the biosynthesis of the cell wall component callose, i.e. 1,3-beta-D-glucan); Nicotiana tabacum, Arabidopsis thaliana [Aidemark 2009]
- physiological function (the enzyme is required for asexual sporulation, adhesion, and differentiation of functional appressoria. The enzyme is indispensable for appressorial penetration, development of necrotrophic hyphae, and anthracnose disease symptoms in maize); Colletotrichum graminicola [Oliveira-Garcia 2013]
- physiological function (the enzyme is responsible for callose synthesis, that consists mostly of (1,3)-beta-D-glucan and is synthesized in many tissues during growth and development, playing a fundamental role in cell plate formation during cell division); Hordeum vulgare [Schober 2009]
- physiological function (the enzyme is responsible for the synthesis of callose, that occurs at specific stages of plant cell wall development in all cell types, and in response to pathogen attack, wounding and physiological stresses, multiple roles of callose in plant development and in response to pathogen attack, overview); Arabidopsis thaliana [Dong 2008]
- physiological function (the plasma membrane-localized 1,3-beta-glucan synthase synthesize the main filamentous structural component of the cell wall of the yeast Saccharomyces cerevisiae 1,3-beta-glucan); Saccharomyces cerevisiae [Okada 2010]

Expression:
- dissociation is detected between the expression of the PbFKS1 transcript and the level of the corresponding protein PbFks1p, which is higher in the yeast phase, versus the amount of 1,3-beta-D-glucan polymer, which is higher in the mycelium phase; Paracoccidioides brasiliensis [Tomazett 2010]
- down-regulated (enzyme expression is drastically downregulated in biotrophic hyphae); Colletotrichum graminicola [Oliveira-Garcia 2013]
- up-regulated (five CalS genes are differentially induced bysalicylic acid or by infection with the pathogen Hyaloperonospora arabidopsis, i.e. Peronospora parasitica, overview); Arabidopsis thaliana [Dong 2008]
- up-regulated (the bird cherry-oat aphid, BCA, Rhopalosiphum padi gives no visible symptom and induces very limited callose deposition, even after 14 days of infestation. In contrast, the Russian wheat aphid, RWA, Diuraphis noxia, which causes chlorosis,white and yellowstreaking and leaf rolling, induces callose accumulation already after 24 h in longitudinal leaf veins); Hordeum vulgare [Saheed 2009]

Localisation:
- predominantly in the endoplasmic reticulum and Golgi membranes in younger pollen tubes mostly in an inactive, latent enzyme form, the latent and active enzyme forms together In later stages of pollen-tube growth to a greater proportion located in intracellular vesicles and the plasma membrane; Nicotiana alata [Brownfield 2008]
- cell wall; Schizosaccharomyces pombe [Cortes 2007, de Medina-Redondo 2008]
- cytoplasmic membrane; Brassica oleracea, Beta vulgaris, Arachis hypogaea, Spinacia oleracea, Saprolegnia monoica, Oryza sativa, Apium graveolens, Saccharomyces cerevisiae, Pisum sativum [Fredrikson 1991, Morrow 1986, Kamat 1992, Fredrikson 1992, Girard 1992, Kuribayashi 1992, Slay 1992, Ko 1994, Dhugga 1994]
- cytoplasmic membrane (integral transmembrane protein); Beta vulgaris [Fredrikson 1989]
- endoplasmic reticulum (inactive, latent enzyme form); Nicotiana alata [Brownfield 2008]
- Golgi membrane (inactive, latent enzyme form); Nicotiana alata [Brownfield 2008]
- membrane; Daucus carota, Physcomitrium patens, Colletotrichum graminicola [Lawson 1989, Schuette 2009, Oliveira-Garcia 2013]
- membrane (inner membrane of both Escherichia coli or Agrobacterium sp., integral membrane protein); Agrobacterium sp. [Karnezis 2003]
- membrane (integral membrane protein); Sparassis crispa [Yang 2014]
- membrane (transmembrane protein); Arabidopsis thaliana [Dong 2005]
- microsome; Glycine max, Saprolegnia monoica, Candida albicans [Kauss 1986, Girard 1992, Frost 1994]
- plasma membrane; Saccharomyces cerevisiae [Okada 2010]
- plasma membrane (inactive, latent enzyme form and highly active enzyme form, Ca2+-independent developmentally regulated CalS); Nicotiana alata [Brownfield 2008]
- plasma membrane (of spores); Saccharomyces cerevisiae [Ishihara 2007]
- plasma membrane (the binding site for UDP-glucose for callose synthase is on the cytoplasmic side of the plasma membrane); Nicotiana tabacum, Arabidopsis thaliana [Aidemark 2009]
- protoplast; Candida albicans, Nicotiana tabacum [Wood 1998, Aidemark 2009]
- vacuole; Aspergillus fumigatus [Moreno-Velasquez 2017]

Source tissue:
- Nicotiana alata contains two CalS isozymes, one is the Ca2+-independent, trypsin activable pollen-tube CalS, the other is the wound-activated somatic cell CalS, which is Ca2+-dependent and generally inactivated by trypsin; Nicotiana alata [Brownfield 2008]
- PbFks1p is present in the membrane-enriched fraction of mycelium and yeast cells and in the cell wall-enriched fractions of yeast cells; Paracoccidioides brasiliensis [Tomazett 2010]
- bgs2p localizes to the spore periphery and is essential for maturation of the ascospore wall; Schizosaccharomyces pombe [de Medina-Redondo 2008]
- expression of different CalS genes is regulated in a tissue-specific manner; Arabidopsis thaliana [Dong 2008]
- transcription patterns of members of the callose synthase gene family in tissues and organs, overview; Hordeum vulgare [Schober 2009]
- bark; Citrus aurantiifolia [Beltran 1978]
- cell culture (budding and filamentous); Candida albicans [Orlean 1982]
- cell suspension culture; Glycine max, Nicotiana tabacum [Kauss 1986, Aidemark 2009]
- cotton fiber; Gossypium hirsutum [Delmer 1977, Li 1993]
- cotyledon (germinating); Arachis hypogaea [Kamat 1992]
- hypha; Neurospora crassa, Colletotrichum graminicola [Sanchez-Leon 2015, Oliveira-Garcia 2013]
- hypha (mainly in the apical part); Saprolegnia monoica [Billon-Grand 1997]
- leaf; Spinacia oleracea, Triticum aestivum, Hordeum vulgare [Fredrikson 1992, Voigt 2006, Schober 2009]
- leaf (expression of seven different callose synthase genes); Hordeum vulgare [Saheed 2009]
- meiotic cell; Arabidopsis thaliana [Dong 2005]
- microspore; Arabidopsis thaliana [Dong 2005]
- mycelium; Aspergillus fumigatus, Candida albicans [Beauvais 1993, Frost 1994]
- petiole; Beta vulgaris [Morrow 1986]
- phloem; Citrus aurantiifolia [Beltran 1978]
- pollen; Arabidopsis thaliana [Dong 2005]
- pollen (pollen isozyme: predominantly in the endoplasmic reticulum and Golgi membranes in younger pollen tubes mostly in an inactive, latent enzyme form, the latent and active enzyme forms together In later stages of pollen-tube growth to a greater proportion located in intracellular vesicles and the plasma membrane. No activity in mature pollen); Nicotiana alata [Brownfield 2008]
- rosette leaf; Arabidopsis thaliana [Dong 2008]
- seedling; Arabidopsis thaliana [Dong 2008]
- seedling (young); Hordeum vulgare [Schober 2009]
- somatic cell (somatic isozyme); Nicotiana alata [Brownfield 2008]
- spike; Triticum aestivum [Voigt 2006]
- spore; Saccharomyces cerevisiae, Physcomitrium patens [Ishihara 2007, Schuette 2009]
- stem; Triticum aestivum [Voigt 2006]
- TBY-2 cell; Nicotiana tabacum [Aidemark 2009]
- tetrad; Arabidopsis thaliana [Dong 2005]

Variants:
- gene deletion strain, no viable spores, bgs4+ shut-off produces cell lysis at growing poles and mainly at the septum prior to cytokinesis; Schizosaccharomyces pombe [Cortes 2005]
- in the absence of Bgs1p abnormal septa are formed, but the cells cannot separate and eventually die, mutant phenotype, overview; Schizosaccharomyces pombe [Cortes 2007]
- inhibition profile of wild-type and mutant enzymes with antifungal drugs, overview; [Candida] glabrata [Garcia-Effron 2009]
- isolation of ten different temperature-sensitive fks1 mutants after random mutagenesis, quantitative cell morphology and biochemical properties of fks1 mutants, the putative catalytic subunit of the enzyme, the mutants show altered cell wall components and defects in endocytosis, pleiotropic phenotypes, overview. Some fks-1 mutants show intragenic complementation between fks1 mutations, while others do not; Saccharomyces cerevisiae [Okada 2010]
- knockout mutants of CalS5 gene result in severe reduction in fertility by degeneration of microspores. Callose deposition in mutants is nearly completely lacking and pollen exine wall is not formed properly; Arabidopsis thaliana [Dong 2005]
- mutations in GSL8 produce seedlings with pleiotropic defects during embryogenesis and early vegetative growth, with cell wall stubs, two nuclei in one cell, and other defects in cell division in homozygous gsl8 insertional alleles. In addition, gsl8 mutants and inducible RNA interference lines of GSL8 show reduced callose deposition at cell plates and/or new cell walls, phenotypes, overview; Arabidopsis thaliana [Chen 2009]
- null bgs2 diploid mutants form four spore-like compartments inside each ascus, in which the electron-lucent layer is thinner and darker than in the wild-type, and the spores are unviable; Schizosaccharomyces pombe [de Medina-Redondo 2008]
- silencing of enzyme genes GSL5, GSL6, GSL11 with RNAi: both wound callose and papillary callose are absent in lines transformed with GSL5 dsRNAi, but unaffected in GSL6 and GSL11 RNAi lines. Absence of callose in palpillae or haustorial complexes correlates with effective growth cessation of several normally virulent powdery mildew species and of Peronospora parasitica; Arabidopsis thaliana [Jacobs 2003]
- A1895G (mutation of Fks1p); [Candida] glabrata [Garcia-Effron 2009]
- D13A (lower turnover and lower Km than wild-type); Staphylococcus aureus [Mulichak 2001]
- D332A (lower turnover and higher Km than wild-type); Staphylococcus aureus [Mulichak 2001]
- D632E (mutation of Fks1p); [Candida] glabrata [Garcia-Effron 2009]
- D632G (mutation of Fks1p); [Candida] glabrata [Garcia-Effron 2009]
- D632Y/R1377STOP (mutation of Fks2p and Fks1p); [Candida] glabrata [Garcia-Effron 2009]
- D666E (mutation of Fks2p); [Candida] glabrata [Garcia-Effron 2009]
- D666G (mutation of Fks2p); [Candida] glabrata [Garcia-Effron 2009]
- DELTAgns1 (one-fifth of the specific activity of the wild type); Saccharomyces cerevisiae [Abe 2001]
- F625S (mutation of Fks1p); [Candida] glabrata [Garcia-Effron 2009]
- F659del (mutation of Fks2p); [Candida] glabrata [Garcia-Effron 2009]
- F659S (mutation of Fks2p); [Candida] glabrata [Garcia-Effron 2009]
- F659V (mutation of Fks2p); [Candida] glabrata [Garcia-Effron 2009]
- G1894T (mutation of Fks1p); [Candida] glabrata [Garcia-Effron 2009]
- H125A (higher turnover and lower Km than wild-type); Staphylococcus aureus [Mulichak 2001]
- P667T (mutation of Fks2p); [Candida] glabrata [Garcia-Effron 2009]
- S629P (mutation of Fks1p); [Candida] glabrata [Garcia-Effron 2009]
- S663P (mutation of Fks2p); [Candida] glabrata [Garcia-Effron 2009]
- T1874C (mutation of Fks1p); [Candida] glabrata [Garcia-Effron 2009]
- T1885C (mutation of Fks1p); [Candida] glabrata [Garcia-Effron 2009]
- T1896G (mutation of Fks1p); [Candida] glabrata [Garcia-Effron 2009]
- W1375L (mutation of Fks2p); [Candida] glabrata [Garcia-Effron 2009]

Subunits:
- 1,3-beta-D-glucan synthase is composed of a putative catalytic subunit with sixteen putative transmembrane domains and a regulatory subunit encoded by CaFKS1/GSC1and CaRHO1 respectively.; Candida albicans [Kondoh 2005]
- 1,3-beta-D-glucan synthase is composed of a putative catalytic subunit with sixteen putative transmembrane domains encoded by a pair of closely related genes, FKS1/GSC1/CWH53/ETG1/CND1/PBR1/YLR342W and FKS2/GSC2/G4074/YGRO32W and a regulatory subunit encoded by RHO1.; Saccharomyces cerevisiae [Kondoh 2005]
- 55000 + 65000, gel filtration; Phaseolus vulgaris [McCormack 1997]
- Gsc1p is a 1,3-beta-glucan synthase subunit involved in synthesising an inner spore wall layer. It is required for proper sporulation. Gsc1p is a protein that physically associates with Smk1p.; Saccharomyces cerevisiae [Huang 2005]
- Rho1, a small GTP binding protein, is a subunit of the beta-1,3-glucan synthase complex.; Oryza sativa [Yamaguchi 2006]
- between six and nine different subunits; Pisum sativum [Dhugga 1994]
- contains seven transmembrane helices, large hydrophobic region is intracellular; Agrobacterium sp. [Karnezis 2003]
- one or both of the 150000 and 57000 MW polypeptide represent the UDPglucose binding subunit of glucan synthase; Daucus carota [Lawson 1989]
- subunit Fks is the substrate-binding subunit; Neurospora crassa [Schimoler-O'Rourke 2003]
- x * 108000, SDS-PAGE; Phytophthora sojae [Antelo 1998]
- x * 165000, SDS-PAGE; Neurospora crassa [Awald 1994]
- x * 193000, SDS-PAGE; Neurospora crassa [Schimoler-O'Rourke 2003]
- x * 200000, SDS-PAGE; Saccharomyces cerevisiae [Inoue 1995]
- x * 220000, calculated; Arabidopsis thaliana [Dong 2005]
- x * 225000, calculated; Schizosaccharomyces pombe [Cortes 2005]
- x * 48000, SDS-PAGE; Arachis hypogaea [Kamat 1992]
- x * 60000, SDS-PAGE, x * 73121, calculated; Agrobacterium sp. [Karnezis 2003]
- polymer (x * 28000, pollen isozyme, SDS-PAGE); Nicotiana alata [Brownfield 2008]

References:
[Marechal 1964] Marechal, L.R.; Goldemberg, S.H. Uridine diphosphate glucose-beta-1,3-glucan-beta-3-glucosyltransferase from Euglena gracilis (1964), J. Biol. Chem., 239, 3163-3167.
[Fredrikson 1991] Fredrikson, K.; Kjellbom, P.; Larsson, C. Isolation and polypeptide composition of 1,3-beta-glucan synthase from plasma membranes of Brassica oleracea (1991), Physiol. Plant., 81, 289-294.
[Fredrikson 1989] Fredrikson, K.; Larsson, C. Activation of 1,3-beta-glucan synthase by calcium, spermine and cellobiose. Localizaton of activator sites using inside-out plasma membrane vesicles (1989), Physiol. Plant., 77, 196-201.
[Delmer 1977] Delmer, D.P.; Heiniger, U.; Kulow, C. UDP-glucose-beta-glucan glucosyltransferase in developing cotton fibres. I: Kinetic and physiological properties (1977), Plant Physiol., 59, 713-718.
[Cabib 1987] Cabib, E.; Kang, M.S. Fungal 1,3-beta-glucan synthase (1987), Methods Enzymol., 138, 637-642.
[Li 1993] Li, L.; Brown, R.M. beta-Glucan synthesis in cotton fibre. II. Regulation and kinetic properties of beta-glucan synthases (1993), Plant Physiol., 101, 1143-1148.
[Morrow 1986] Morrow, D.L.; Lucas, W.J. (1->3)-beta-D-Glucan synthase from sugar beet (1986), Plant Physiol., 81, 171-176.
[Lawson 1989] Lawson, S.G.; Mason, T.L.; Sabin, R.D.; Sloan, M.E.; Drake, R.R.; Haley, B.E.; Wasserman, B.P. UDP-glucose: (1,3)-beta-glucan synthase from Daucus carota L. Characterization, photoaffinity labeling and solubilization (1989), Plant Physiol., 90, 101-108.
[Kamat 1992] Kamat, U.; Garg, R.; Sharma, C.B. Purification to homogeneity and characterization of a 1,3-beta-glucan (callose) synthase from germinating Arachis hypogaea cotyledons (1992), Arch. Biochem. Biophys., 298, 731-739.
[Orlean 1982] Orlean, P.A.B. (1,3)-beta-D-Glucan synthase from budding and filamentous cultures of the dimorphic fungus Candida albicans (1982), Eur. J. Biochem., 127, 397-403.
[Kauss 1986] Kauss, H.; Jeblick, W. Influence of free fatty acids, lysophosphatidylcholine, platelet-activating factor, acylcarnitine, and echinocandin B on 1,3-beta-D-glucan synthase and callose synthesis (1986), Plant Physiol., 80, 7-13.
[Fredrikson 1992] Fredrikson, K.; Larsson, C. Activators and inhibitors of the plant plasma membrane 1,3-beta-glucan synthase (1992), Biochem. Soc. Trans., 20, 710-713.
[Beltran 1978] Beltran, J.P.; Carbonell, J. 1,3-beta-Glucan synthase from Citrus phloem (1978), Phytochemistry, 17, 1531-1532.
[Girard 1992] Girard, V.; Bulone, V.; Fevre, M. Separation and partial peptide characterization of beta1-3 glucan synthase from Saprolegnia (1992), Plant Sci., 82, 145-153.
[Kuribayashi 1992] Kuribayashi, I.; Kimura, S.; Morita, T.; Igaue, I. Characterization and Solubilization of ?-Glucan Synthases from Cultured Rice Cells. (1992), Biosci. Biotechnol. Biochem., 56, 388-393.
[Slay 1992] Slay, R.M.; Watada, A.E.; Frost, D.J.; Wasserman, B.P. Characterization of the UDP-glucose: (1,3)-beta-glucan (callose) synthase from plasma membranes of celery: polypeptide profiles and photolabeling patterns of enriched fractions suggest callose synthase complexes from various sources share a common structure (1992), Plant Sci., 86, 125-136.
[Ko 1994] Ko, Y.T.; Frost, D.J.; Ho, C.T.; Ludescher, R.D.; Wasserman, B.P. Inhibition of yeast (1,3)-beta-glucan synthase by phospholipase A2 and its reaction products (1994), Biochim. Biophys. Acta, 1193, 31-40.
[Inoue 1995] Inoue, S.B.; Takewaki, N.; Takasuka, T.; Mio, T.; Adachi, M.; Fujii, Y.; Miyamoto, C.; Arisawa, M.; Furuichi, Y.; Watanabe, T. Characterization and gene cloning of 1,3-beta-D-glucan synthase from Saccharomyces cerevisiae (1995), Eur. J. Biochem., 231, 845-854.
[Abe 2001] Abe, M.; Nishida, I.; Minemura, M.; Qadota, H.; Seyama, Y.; Watanabe, T.; Ohya, Y. Yeast 1,3-beta-glucan synthase activity is inhibited by phytosphingosine localized to the endoplasmic reticulum (2001), J. Biol. Chem., 276, 26923-26930.
[Him 2001] Him, J.L.K.; Pelosi, L.; Chanzy, H.; Putaux, J.L.; Bulone, V. Biosynthesis of (1->3)-beta-D-glucan (callose) by detergent extracts of a microsomal fraction from Arabidopsis thaliana (2001), Eur. J. Biochem., 268, 4628-4638.
[Kelly 1996] Kelly, R.; Register, E.; Hsu, M.J.; Kurtz, M.; Nielsen, J. Isolation of a gene involved in 1,3-beta-glucan synthesis in Aspergillus nidulans and purification of the corresponding protein (1996), J. Bacteriol., 178, 4381-4391.
[Beauvais 1993] Beauvais, A.; Drake, R.; Ng, K.; Diaquin, M.; Latge, J.P. Characterization of the 1,3-beta-glucan synthase of Aspergillus fumigatus (1993), J. Gen. Microbiol., 139, 3071-3078.
[Beaulieu 1994] Beaulieu, D.; Tang, J.; Yan, S.B.; Vessels, J.M.; Radding, J.A.; Parr, T.R., Jr. Characterization and cilofungin inhibition of solubilized Aspergillus fumigatus (1,3)-beta-D-glucan synthase (1994), Antimicrob. Agents Chemother., 38, 937-944.
[Wood 1998] Wood, R.L.; Miller, T.K.; Wright, A.; McCarthy, P.; Taft, C.S.; Pomponi, S.; Selitrennikoff, C.P. Characterization and optimization of in vitro assay conditions for (1,3)beta-glucan synthase activity from Aspergillus fumigatus and Candida albicans for enzyme inhibition screening (1998), J. Antibiot., 51, 665-675.
[Frost 1994] Frost, D.J.; Brandt, K.; Capobianco, J.; Goldman, R. Characterization of (1,3)-beta-glucan synthase in Candida albicans: microsomal assay from the yeast or mycelial morphological forms and a permeabilized whole-cell assay (1994), Microbiology, 140, 2239-2246.
[Awald 1994] Awald, P.D.; Frost, D.; Drake, R.R.; Selitrennikoff, C.P. (1,3)beta-Glucan synthase activity of Neurospora crassa: identification of a substrate-binding protein (1994), Biochim. Biophys. Acta, 1201, 312-320.
[De Lourdes 1995] De Lourdes, M.; Polizeli, M.L.T.M; Noventa-Jordao, M.A.; da Silva, M.M.; Jorge, J.A.; Terenzi, H.F. (1,3)-beta-D-Glucan synthase activity in mycelial and cell wall less phenotypes of the fz, sg, os-1 ("slime") mutant strain of Neurospora crassa (1995), Exp. Mycol., 19, 35-47.
[McCormack 1997] McCormack, B.A.; Gregory, A.C.; Kerry, M.E.; Smith, C.; Bolwell, G.P. Purification of an elicitor-induced glucan synthase (callose synthase) from suspension cultures of French bean (Phaseolus vulgaris L.): purification and immunolocation of a probable M(r)-65,000 subunit of the enzyme (1997), Planta, 203, 196-203.
[Antelo 1998] Antelo, L.; Cosio, E.G.; Hertkorn, N.; Ebel, J. Partial purification of a GTP-insensitive (1->3)-beta-glucan synthase from Phytophthora sojae (1998), FEBS Lett., 433, 191-195.
[Dhugga 1994] Dhugga, K.S.; Ray, P.M. Purification of 1,3-beta-D-glucan synthase activity from pea tissue. Two polypeptides of 55 kDa and 70 kDa copurify with enzyme activity (1994), Eur. J. Biochem., 220, 943-953.
[Billon-Grand 1997] Billon-Grand, G.; Marais, M.F.; Joseleau, J.P.; Girard, V.; Gay, L.; Fevre, M. A novel 1,3-?-glucan synthase from the oomycete Saprolegnia monoica. (1997), Microbiology, 143, 3175-3183.
[Mulichak 2001] Mulichak, A.M.; Losey, H.C.; Walsh, C.T.; Garavito, R.M. Structure of the UDP-glucosyltransferase GtfB that modifies the heptapeptide aglycone in the biosynthesis of vancomycin group antibiotics (2001), Structure, 9, 547-557.
[Maligie 2005] Maligie, M.A.; Selitrennikoff, C.P. Cryptococcus neoformans resistance to echinocandins: (1,3)beta-glucan synthase activity is sensitive to echinocandins (2005), Antimicrob. Agents Chemother., 49, 2851-2856.
[Schimoler-O'Rourke 2003] Schimoler-O'Rourke, R.; Renault, S.; Mo, W.; Selitrennikoff, C.P. Neurospora crassa FKS protein binds to the (1,3)beta-glucan synthase substrate, UDP-glucose (2003), Curr. Microbiol., 46, 408-412.
[Karnezis 2003] Karnezis, T.; Epa, V.C.; Stone, B.A.; Stanisich, V.A. Topological characterization of an inner membrane (1-->3)-beta-D-glucan (curdlan) synthase from Agrobacterium sp. strain ATCC31749 (2003), Glycobiology, 13, 693-706.
[Cortes 2005] Cortes, J.C.; Carnero, E.; Ishiguro, J.; Sanchez, Y.; Duran, A.; Ribas, J.C. The novel fission yeast (1,3)beta-D-glucan synthase catalytic subunit Bgs4p is essential during both cytokinesis and polarized growth (2005), J. Cell Sci., 118, 157-174.
[Jacobs 2003] Jacobs, A.K.; Lipka, V.; Burton, R.A.; Panstruga, R.; Strizhov, N.; Schulze-Lefert, P.; Fincher, G.B. An Arabidopsis callose synthase, GSL5, is required for wound and papillary callose formation (2003), Plant Cell, 15, 2503-2513.
[Dong 2005] Dong, X.; Hong, Z.; Sivaramakrishnan, M.; Mahfouz, M.; Verma, D.P. Callose synthase (CalS5) is required for exine formation during microgametogenesis and for pollen viability in Arabidopsis (2005), Plant J., 42, 315-328.
[Kondoh 2005] Kondoh, O.; Inagaki, Y.; Fukuda, H.; Mizuguchi, E.; Ohya, Y.; Arisawa, M.; Shimma, N.; Aoki, Y.; Sakaitani, M.; Watanabe, T. Piperazine propanol derivative as a novel antifungal targeting 1,3-beta-D-glucan synthase (2005), Biol. Pharm. Bull., 28, 2138-2141.
[Yamaguchi 2006] Yamaguchi, T.; Hayashi, T.; Nakayama, K.; Koike, S. Expression analysis of genes for callose synthases and Rho-type small GTP-binding proteins that are related to callose synthesis in rice anther (2006), Biosci. Biotechnol. Biochem., 70, 639-645.
[Ha 2006] Ha, Y.S.; Covert, S.F.; Momany, M. FsFKS1, the 1,3-beta-glucan synthase from the caspofungin-resistant fungus Fusarium solani (2006), Eukaryot. Cell, 5, 1036-1042.
[Ishihara 2007] Ishihara, S.; Hirata, A.; Nogami, S.; Beauvais, A.; Latge, J.P.; Ohya, Y. Homologous subunits of 1,3-beta-glucan synthase are important for spore wall assembly in Saccharomyces cerevisiae (2007), Eukaryot. Cell, 6, 143-156.
[Voigt 2006] Voigt, C.A.; Schaefer, W.; Salomon, S. A comprehensive view on organ-specific callose synthesis in wheat (Triticum aestivum L.): glucan synthase-like gene expression, callose synthase activity, callose quantification and deposition (2006), Plant Physiol. Biochem., 44, 242-247.
[Huang 2005] Huang, L.S.; Doherty, H.K.; Herskowitz, I. The Smk1p MAP kinase negatively regulates Gsc2p, a 1,3-beta-glucan synthase, during spore wall morphogenesis in Saccharomyces cerevisiae (2005), Proc. Natl. Acad. Sci. USA, 102, 12431-12436.
[Cortes 2007] Cortes, J.C.; Konomi, M.; Martins, I.M.; Munoz, J.; Moreno, M.B.; Osumi, M.; Duran, A.; Ribas, J.C. The (1,3)beta-D-glucan synthase subunit Bgs1p is responsible for the fission yeast primary septum formation (2007), Mol. Microbiol., 65, 201-217.
[de Medina-Redondo 2008] de Medina-Redondo, M.; Arnaiz-Pita, Y.; Fontaine, T.; Del Rey, F.; Latge, J.P.; Vazquez de Aldana, C.R. The beta-1,3-glucanosyltransferase gas4p is essential for ascospore wall maturation and spore viability in Schizosaccharomyces pombe (2008), Mol. Microbiol., 68, 1283-1299.
[Saheed 2009] Saheed, S.A.; Cierlik, I.; Larsson, K.A.; Delp, G.; Bradley, G.; Jonsson, L.M.; Botha, C.E. Stronger induction of callose deposition in barley by Russian wheat aphid than bird cherry-oat aphid is not associated with differences in callose synthase or beta-1,3-glucanase transcript abundance (2009), Physiol. Plant., 135, 150-161.
[Schuette 2009] Schuette, S.; Wood, A.J.; Geisler, M.; Geisler-Lee, J.; Ligrone, R.; Renzaglia, K.S. Novel localization of callose in the spores of Physcomitrella patens and phylogenomics of the callose synthase gene family (2009), Ann. Bot., 103, 749-756.
[Garcia-Effron 2009] Garcia-Effron, G.; Lee, S.; Park, S.; Cleary, J.D.; Perlin, D.S. Effect of Candida glabrata FKS1 and FKS2 mutations on echinocandin sensitivity and kinetics of 1,3-beta-D-glucan synthase: implication for the existing susceptibility breakpoint (2009), Antimicrob. Agents Chemother., 53, 3690-3699.
[Brownfield 2008] Brownfield, L.; Wilson, S.; Newbigin, E.; Bacic, A.; Read, S. Molecular control of the glucan synthase-like protein NaGSL1 and callose synthesis during growth of Nicotiana alata pollen tubes (2008), Biochem. J., 414, 43-52.
[Aidemark 2009] Aidemark, M.; Andersson, C.; Rasmusson, A.; Widell, S. Regulation of callose synthase activity in situ in alamethicin-permeabilized Arabidopsis and tobacco suspension cells (2009), BMC Plant Biol., 9, 27.
[Okada 2010] Okada, H.; Abe, M.; Asakawa-Minemura, M.; Hirata, A.; Qadota, H.; Morishita, K.; Ohnuki, S.; Nogami, S.; Ohya, Y. Multiple functional domains of the yeast 1,3-beta-glucan synthase subunit Fks1p revealed by quantitative phenotypic analysis of temperature-sensitive mutants (2010), Genetics, 184, 1013-1024.
[Schober 2009] Schober, M.S.; Burton, R.A.; Shirley, N.J.; Jacobs, A.K.; Fincher, G.B. Analysis of the (1,3)-beta-D-glucan synthase gene family of barley (2009), Phytochemistry, 70, 713-720.
[Chen 2009] Chen, X.Y.; Liu, L.; Lee, E.; Han, X.; Rim, Y.; Chu, H.; Kim, S.W.; Sack, F.; Kim, J.Y. The Arabidopsis callose synthase gene GSL8 is required for cytokinesis and cell patterning (2009), Plant Physiol., 150, 105-113.
[Dong 2008] Dong, X.; Hong, Z.; Chatterjee, J.; Kim, S.; Verma, D.P. Expression of callose synthase genes and its connection with Npr1 signaling pathway during pathogen infection (2008), Planta, 229, 87-98.
[Yang 2011] Yang, M.; Jin, K.; Xia, Y. MaFKS, a beta-1,3-glucan synthase, is involved in cell wall integrity, hyperosmotic pressure tolerance and conidiation in Metarhizium acridum (2011), Curr. Genet., 57, 253-260.
[Tomazett 2010] Tomazett, P.K.; Felix, C.R.; Lenzi, H.L.; de Paula Faria, F.; de Almeida Soares, C.M.; Pereira, M. 1,3-beta-D-Glucan synthase of Paracoccidioides brasiliensis: recombinant protein, expression and cytolocalization in the yeast and mycelium phases (2010), Fungal Biol., 114, 809-816.
[Sanchez-Leon 2015] Sanchez-Leon, E.; Riquelme, M. Live imaging of beta-1,3-glucan synthase FKS-1 in Neurospora crassa hyphae (2015), Fungal Genet. Biol., 82, 104-107.
[Yang 2014] Yang, Y.H.; Kang, H.W.; Ro, H.S. Cloning and molecular characterization of beta-1,3-glucan synthase from Sparassis crispa (2014), Mycobiology, 42, 167-173.
[Oliveira-Garcia 2013] Oliveira-Garcia, E.; Deising, H.B. Infection structure-specific expression of beta-1,3-glucan synthase is essential for pathogenicity of Colletotrichum graminicola and evasion of beta-glucan-triggered immunity in maize (2013), Plant Cell, 25, 2356-2378.
[Moreno-Velasquez 2017] Moreno-Velasquez, S.D.; Seidel, C.; Juvvadi, P.R.; Steinbach, W.J.; Read, N.D. Caspofungin-mediated growth inhibition and paradoxical growth in Aspergillus fumigatus involve fungicidal hyphal tip lysis coupled with regenerative intrahyphal growth and dynamic changes in beta-1,3-glucan synthase localization (2017), Antimicrob. Agents Chemother., 61, e00710 .